Pathway: L-kynurenine degradation
Organism: Yarrowia lipolytica (strain CLIB 122 / E 150) (Yeast) (Candida lipolytica)

Class: Amino-acid degradation

Sub-pathway: L-alanine and anthranilate from L-kynurenine
Step 1 of 1: Kynureninase, gene BNA5 (YALI0B22902g), UniProt Q6CDM0, EC 3.7.1.3
  L-kynurenine + H2O = anthranilate + L-alanine + H(+) [RHEA:16813]
  3-hydroxy-L-kynurenine + H2O = 3-hydroxyanthranilate + L-alanine + H(+) [RHEA:25143]
  Cofactors: pyridoxal 5'-phosphate
  Location: Cytoplasm
  Function: Catalyzes the cleavage of L-kynurenine (L-Kyn) and L-3-hydroxykynurenine (L-3OHKyn) into anthranilic acid (AA) and 3-hydroxyanthranilic acid (3-OHAA), respectively.
  Evidence for the pathway: by sequence model
